Pathway figure: Psilocybin biosynthesis in S
Paper: Metabolic engineering of Saccharomyces cerevisiae for the de novo production of psilocybin and related tryptamine derivatives. N. Milne, et al. Metab Eng. 2020 Jul;60:25-36. PMC7232020, F2

Caption: Psilocybin biosynthesis in S. cerevisiae. The heterologous biosynthetic pathway begins with the native production of tryptophan, which itself is derived from metabolites produced via glycolysis, the pentose phosphate pathway, and the shikimate pathway. DAHP, 3-deoxy-D-arabinoheptulosonate 7-phosphate; EPSP, 5-enolpyruvoyl-shikimate 3-phosphate; Glyc. 3-P, glyceraldehyde 3-phosphate; Ala, alanine; Glu, glutamate; Tyr, tyrosine; Phe, phenylalanine. Multiple arrows represent multiple enzymatic reactions grouped for simplicity.
